Curated chemical-gene interactions, Comparative Toxicogenomics Database
Organism: Homo sapiens

Interactions in context:
- the compound analog inhibits the reaction [lipopolysaccharide, Escherichia coli O111 B4 results in increased expression of TNF mRNA] (PMID 21354485)

Compound: Cellulose (MeSH D002482)
